RHEA:43356: cholesteryl (9Z,12Z)-octadecadienoate(in) = cholesteryl (9Z,12Z)-octadecadienoate(out)

Left side:
- cholesteryl (9Z,12Z)-octadecadienoate [cholesteryl linoleate] (inside): CHEBI:41509; formula C45H76O2, charge 0; SMILES CCCCC/C=C\C/C=C\CCCCCCCC(=O)O[C@H]1CC[C@@]2(C)C(=CC[C@H]3[C@@H]4CC[C@H]([C@H](C)CCCC(C)C)[C@@]4(C)CC[C@@H]32)C1
Right side:
- cholesteryl (9Z,12Z)-octadecadienoate [cholesteryl linoleate] (outside): CHEBI:41509; formula C45H76O2, charge 0; SMILES CCCCC/C=C\C/C=C\CCCCCCCC(=O)O[C@H]1CC[C@@]2(C)C(=CC[C@H]3[C@@H]4CC[C@H]([C@H](C)CCCC(C)C)[C@@]4(C)CC[C@@H]32)C1
Reaction SMILES (left to right): [H][C@@]12C/C=C3/C[C@@H](OC(=O)CCCCCCC/C=C\C/C=C\CCCCC)CC[C@]3(C)[C@@]1([H])CC[C@@]1(C)[C@@]2([H])CC[C@]1([H])[C@H](C)CCCC(C)C>>[H][C@@]12C/C=C3/C[C@@H](OC(=O)CCCCCCC/C=C\C/C=C\CCCCC)CC[C@]3(C)[C@@]1([H])CC[C@@]1(C)[C@@]2([H])CC[C@]1([H])[C@H](C)CCCC(C)C
Status: approved, transport across a membrane, chemically balanced.
Specific form of: a cholesterol ester(in) = a cholesterol ester(out) (RHEA:39007)

Enzymes curated in Swiss-Prot (6 proteins, 6 organisms):
- Homo sapiens (Human): CETP, Cholesteryl ester transfer protein (P11597; experimental; PMID:3281933)
- Cricetulus griseus (Chinese hamster) (Cricetulus barabensis griseus): CETP, Cholesteryl ester transfer protein (G3HIK4; by similarity)
- Gallus gallus (Chicken): CETP, Cholesteryl ester transfer protein (Q3V6R6; by similarity)
- Macaca fascicularis (Crab-eating macaque) (Cynomolgus monkey): CETP, Cholesteryl ester transfer protein (P47896; by similarity)
- Mesocricetus auratus (Golden hamster): CETP, Cholesteryl ester transfer protein (P25914; by similarity)
- Oryctolagus cuniculus (Rabbit): CETP, Cholesteryl ester transfer protein (P22687; by similarity)

Literature: PMID:3281933
